OptFlux repository model AraGEM: Cellulose drain
Organism: Arabidopsis thaliana
1 reaction.

- Cellulose_c [cytosol] => Cellulose_biomass [biomass]. Bc3, no gene assigned.